RHEA:84995: N-methyl-4-hydroxy-3,5-dimethoxyphenethylamine + S-adenosyl-L-methionine = N-methylmescaline + S-adenosyl-L-homocysteine + H(+)

Left side:
- N-methyl-4-hydroxy-3,5-dimethoxyphenethylamine [N-methyl-4-hydroxy-3,5-dimethoxyphenethylaminium]: CHEBI:231777; formula C11H18NO3, charge 1; SMILES C[NH2+]CCc1cc(OC)c(O)c(OC)c1
- S-adenosyl-L-methionine [S-adenosyl-L-methionine zwitterion]: CHEBI:59789; formula C15H23N6O5S, charge 1; SMILES C[S+](CC[C@H]([NH3+])C(=O)[O-])C[C@H]1O[C@@H](n2cnc3c(N)ncnc32)[C@H](O)[C@@H]1O
Right side:
- N-methylmescaline [N-methylmescalinium]: CHEBI:231781; formula C12H20NO3, charge 1; SMILES C[NH2+]CCc1cc(OC)c(OC)c(OC)c1
- S-adenosyl-L-homocysteine [S-adenosyl-L-homocysteine zwitterion]: CHEBI:57856; formula C14H20N6O5S, charge 0; SMILES Nc1ncnc2c1ncn2[C@@H]1O[C@H](CSCC[C@H]([NH3+])C(=O)[O-])[C@@H](O)[C@H]1O
- H(+) [hydron]: CHEBI:15378; formula H, charge 1; SMILES [H+]
Reaction SMILES (left to right): C[NH2+]CCC1=CC(OC)=C(O)C(OC)=C1.C[S+](CC[C@H]([NH3+])C(=O)[O-])C[C@H]1O[C@@H](N2C=NC3=C2N=CN=C3N)[C@H](O)[C@@H]1O>>C[NH2+]CCC1=CC(OC)=C(OC)C(OC)=C1.NC1=NC=NC2=C1N=CN2[C@@H]1O[C@H](CSCC[C@H]([NH3+])C(=O)[O-])[C@@H](O)[C@H]1O.[H+]
Status: approved, chemically balanced.

Enzymes curated in Swiss-Prot (1 proteins, 1 organisms):
- Lophophora williamsii (Peyote) (Echinocactus williamsii): OMT12, O-methyltransferase 12 (A0AA51Z0J6; physiological direction left-to-right; experimental; PMID:37675639)

Literature: PMID:37675639
